A glycan

Properties:
  Mass: 2717.5 (Asn)
  Composition: (Gal)3 (GlcNAc)5 (LFuc)1 (Man)3 (Neu5Ac)2 (Asn)1

The glycan described above: (Gal)3 (GlcNAc)5 (LFuc)1 (Man)3 (Neu5Ac)2 (Asn)1
KEGG glycan G11356

Cross-references:
  GlyTouCan: G47280HM
  JCGGDB: JCGG-STR015522

References:
  Mandal TK and Mukhopadhyay C. Effect of glycosylation on structure and dynamics of MHC class I glycoprotein: a molecular dynamics study. PMID:11343276
